2,2',4,4'-tetrabromodiphenyl ether
Monopylephorus, Comparative Toxicogenomics Database, MeSH C511295

Effects on cell and tissue processes:
- 2,2',4,4'-tetrabromodiphenyl ether affects regulation of metabolic process (PMID 22818847)
